Caption: Model of VNI2 in Modulation of Leaf Longevity under Abiotic Stress Conditions.VNI2 expression is regulated by both high salinity and aging processes. The VNI2-mediated COR/RD regulation contributes to stress resistance responses and prolonged leaf longevity. The CBF pathway also plays a role in this signaling but acts independently of VNI2-mediated signaling ().
Paper: The Arabidopsis NAC Transcription Factor VNI2 Integrates Abscisic Acid Signals into Leaf Senescence via the COR/RD Genes. So-Dam Yang, et al. Plant Cell. 2011 Jun;23(6):2155-2168. PMC3160032, F8
Pathway figure: Model of VNI2 in Modulation of Leaf Longevity under Abiotic Stress Conditions.VNI2 expression is regulated by both high salinity and aging processes
